Enzymes and metabolites in the Trp-Kyn pathway
Targeting Dietary and Microbial Tryptophan-Indole Metabolism as Therapeutic Approaches to Colon Cancer. Madhur Wyatt, et al. Nutrients. 2021 Apr;13(4):1189. PMC8066279, F1

Schematic representation of enzymes and metabolites in the Trp-Kyn pathway.
